Regulon: oxyR regulon
Species: Escherichia coli str. K-12 substr. MG1655
Database: Abasy Atlas
Regulator gene: b3961, DNA-binding transcriptional dual regulator OxyR

Activated targets (31):
- grxA (b0849), reduced glutaredoxin 1: strong evidence
- poxB (b0871), pyruvate oxidase monomer: strong evidence
- b4458, ncRNA: strong evidence
- trxC (b2582), reduced thioredoxin 2: strong evidence
- znuB (b1859), Zn2+ ABC transporter - membrane subunit: weak evidence
- ahpF (b0606), AhpF component: strong evidence
- hcr (b0872), NADH oxidoreductase: strong evidence
- mntH (b2392), Mn2+ / Fe2+: H+ symporter MntH: strong evidence
- hcp (b0873), hybrid-cluster protein: strong evidence
- sufA (b1684), Fe-S cluster assembly, scaffold protein: strong evidence
- yjjZ (b4567), predicted protein: strong evidence
- sufD (b1681), SufD component of SufBCD Fe-S cluster scaffold complex: strong evidence
- sufE (b1679), sulfur acceptor for SufS cysteine desulfurase: strong evidence
- sufS (b1680), L-cysteine desulfurase: strong evidence
- ahpC (b0605), alkyl hydroperoxide reductase, AhpC component: strong evidence
- uof (b4637), RyhB-regulated fur leader peptide: strong evidence
- metE (b3829), cobalamin-independent homocysteine transmethylase: weak evidence
- katG (b3942), hydroperoxidase I: strong evidence
- metR (b3828), MetR: weak evidence
- sufC (b1682), SufC component of SufBCD Fe-S cluster scaffold complex: strong evidence
- dps (b0812), stationary phase nucleoid protein that sequesters iron and protects DNA from damage: weak evidence
- znuC (b1858), Zn2+ ABC transporter - ATP binding subunit: weak evidence
- znuA (b1857), Zn2+ ABC transporter - periplasmic binding protein: weak evidence
- hemH (b0475), ferrochelatase: strong evidence
- sufB (b1683), SufB component of SufBCD Fe-S cluster scaffold complex: strong evidence
- zinT (b1973), cadmium-induced cadmium binding protein: weak evidence
- fur (b0683), Fur: strong evidence
- ccp, cytochrome c peroxidase: strong evidence
- hemF (b2436), coproporphyrinogen III oxidase: strong evidence
- dsbG (b0604), DsbGreduced: strong evidence
- gor (b3500), glutathione reductase (NADPH): strong evidence

Repressed targets (12):
- gntP (b4321), gluconate / fructuronate  transporter GntP: weak evidence
- uxuA (b4322), D-mannonate dehydratase: weak evidence
- uxuB (b4323), D-mannonate oxidoreductase: weak evidence
- ychF (b1203), ribosome-binding ATPase, inhibitor of catalase activity: strong evidence
- ybjC (b0850), predicted inner membrane protein: strong evidence
- ybjN (b0853), predicted oxidoreductase: strong evidence
- nfsA (b0851), NADPH nitroreductase: strong evidence
- oxyR (b3961), OxyR DNA-binding transcriptional dual regulator: strong evidence
- flu (b2000), CP4-44 prophage; antigen 43 (Ag43) phase-variable biofilm formation autotransporter: strong evidence
- b4435, ncRNA: strong evidence
- fhuF (b4367), hydroxamate siderophore iron reductase: strong evidence
- rimK (b0852), ribosomal protein S6 modification protein: strong evidence

Targets with both effects (1):
- elaB (b2266), conserved protein: strong evidence
